Hydrogen sulfide biosynthesis in Methylococcus capsulatus (strain ATCC 33009 / NCIMB 11132 / Bath)

Class: Sulfur metabolism

Sub-pathway: sulfite from sulfate
Step 1 of 3: Sulfate adenylyltransferase subunit 2, gene cysD (MCA2629), UniProt Q604B7, EC 2.7.7.4
  sulfate + ATP + H(+) = adenosine 5'-phosphosulfate + diphosphate [RHEA:18133]
  Evidence for the pathway: by sequence model
